Drug: Cinnarizine (JAN/USAN/INN)
KEGG drug D01295

[Properties]
  Formula: C26H28N2
  Exact mass: 368.2252
  Mol weight: 368.51

[Efficacy]
  Anti-emetic, Antivertigo, H1 receptor antagonist

[Targets]
  HRH1

[Pathways of the targets]
  Calcium signaling pathway (hsa04020)
  Neuroactive ligand-receptor interaction (hsa04080)

[Metabolism]
  Enzyme: CYP2D6

[Class]
  Anti-allergic agent
  DG01557  Histamine receptor antagonist
  DG01482  Histamine receptor H1 antagonist
  Metabolizing enzyme substrate
  DG01644  CYP2D6 substrate

[Classification]
  Anatomical Therapeutic Chemical (ATC) classification > N NERVOUS SYSTEM > N07 OTHER NERVOUS SYSTEM DRUGS > N07C ANTIVERTIGO PREPARATIONS > N07CA Antivertigo preparations > N07CA02 Cinnarizine
  Drug groups > Anti-allergic agent > DG01557  Histamine receptor antagonist > DG01482  Histamine receptor H1 antagonist > DG01005  Cinnarizine
  Drug groups > Metabolizing enzyme substrate > DG01644  CYP2D6 substrate > DG01005  Cinnarizine
  Target-based classification of drugs > G Protein-coupled receptors > Rhodopsin family > Histamine > HRH1
  Drug metabolizing enzymes and transporters [br08309.html] > Drug metabolizing enzymes

[Comment]
  ATC code: N07CA02
  Chemical structure group: DG01005

[Cross-references]
  CAS: 298-57-7
  PubChem: 7848358
  ChEBI: 31403
  PDB-CCD: N90[PDBj]
  LigandBox: D01295
  NIKKAJI: J2.572K
